Type: chemical
Organism: Homo sapiens

Targets:
[this chemical] down-regulates the activity of ALK by chemical inhibition. PMID 22037378
[this chemical] down-regulates ALK by chemical inhibition. Other
[this chemical] down-regulates MET by chemical inhibition. Other
[this chemical] down-regulates the activity of MET by chemical inhibition. PMID 22037378

Regulator: crizotinib
Identifier: CHEBI:64310